Cytidine deaminase (gene CDA, UniProt P32320, HMDBP05584, locus 1p36.2-p35); also called Cytidine aminohydrolase

Organism: Homo sapiens
EC: 3.5.4.5
Location: Cytoplasmic
General function: Involved in zinc ion binding
Specific function: This enzyme scavenge exogenous and endogenous cytidine and 2'-deoxycytidine for UMP synthesis.
Domains: dCMP_cyt_deam_1 (PF00383)

Reactions:
reaction R01878 (experimental data)
reaction R02485 (experimental data)
reaction R08221 (experimental data)

Pathways:
Beta Ureidopropionase Deficiency (SMP00172); Capecitabine Action Pathway (SMP00469); Capecitabine Metabolism Pathway (SMP00607); Dihydropyrimidinase Deficiency (SMP00178); Drug metabolism - other enzymes (map00983); MNGIE (Mitochondrial Neurogastrointestinal Encephalopathy) (SMP00202); Pyrimidine metabolism (map00240); Pyrimidine metabolism (map00240); UMP Synthase Deficiency (Orotic Aciduria) (SMP00219)

Associated metabolites:
Gemcitabine (PMID 18600531, 21284703, 19514966); Azacitidine (PMID 18548103); Cytarabine (PMID 15492802, 19842938); Capecitabine (PMID 11291832, 11587492, 10630095, 11081570, 12866042); Cytidine; Water; Uridine; Ammonia; Deoxycytidine; Deoxyuridine; 5'-Deoxy-5-fluorocytidine; 5'-Deoxy-5-fluorouridine

Gene Ontology:
Biological process: protein homotetramerization; cell surface receptor signaling pathway; negative regulation of cell growth; cellular response to external biotic stimulus; negative regulation of nucleotide metabolic process; pyrimidine nucleoside salvage; response to cycloheximide; cytosine metabolic process
Cellular component: cytosol; extracellular region
Function: cation binding; cytidine deaminase activity; hydrolase activity; hydrolase activity, acting on carbon-nitrogen (but not peptide) bonds, in cyclic amidines; zinc ion binding; transition metal ion binding; hydrolase activity, acting on carbon-nitrogen (but not peptide) bonds; catalytic activity; binding; metal ion binding; ion binding
Molecular function: protein homodimerization activity; nucleoside binding; cytidine deaminase activity; zinc ion binding; metal ion binding
Process: nucleoside metabolic process; pyrimidine nucleoside metabolic process; pyrimidine ribonucleoside metabolic process; metabolic process; nitrogen compound metabolic process; cytidine metabolic process; cellular nitrogen compound metabolic process; nucleobase, nucleoside, nucleotide and nucleic acid metabolic process; nucleobase, nucleoside and nucleotide metabolic process

References:
PMID 15489334, PMID 16710414, PMID 7923172, PMID 9878810, PMID 9596658, PMID 8422236, PMID 15689149